Pathway: L-tryptophan biosynthesis
Organism: Desulfurococcus amylolyticus (strain DSM 18924 / JCM 16383 / VKM B-2413 / 1221n) (Desulfurococcus kamchatkensis)

Class: Amino-acid biosynthesis

Sub-pathway: L-tryptophan from chorismate
Step 5 of 5: Tryptophan synthase beta chain, gene trpB (DKAM_0745), UniProt B8D4P0, EC 4.2.1.20
  (1S,2R)-1-C-(indol-3-yl)glycerol 3-phosphate + L-serine = D-glyceraldehyde 3-phosphate + L-tryptophan + H2O [RHEA:10532]
  Cofactors: pyridoxal 5'-phosphate
  Function: The beta subunit is responsible for the synthesis of L-tryptophan from indole and L-serine.
  Evidence for the pathway: by sequence model
